Enzyme: quinine 3-monooxygenase
EC 1.14.14.55
Class: Oxidoreductases > Acting on paired donors, with incorporation or reduction of molecular oxygen > With reduced flavin or flavoprotein as one donor, and incorporation of one atom of oxygen into the other donor
Systematic name: quinine,[reduced NADPH---hemoprotein reductase]:oxygen oxidoreductase
Also called: CYP3A4 (gene name)

[Reaction]
* quinine + [reduced NADPH---hemoprotein reductase] + O2 = 3-hydroxyquinine + [oxidized NADPH---hemoprotein reductase] + H2O

[Reactions in KEGG]
* Quinine + [Reduced NADPH---hemoprotein reductase] + Oxygen <=> 3-Hydroxyquinine + [Oxidized NADPH---hemoprotein reductase] + H2O (R05727)

[Substrates]
* quinine; [reduced NADPH---hemoprotein reductase]; O2

[Products]
* 3-hydroxyquinine; [oxidized NADPH---hemoprotein reductase]; H2O

[Comment]
* A cytochrome P-450 (heme-thiolate) protein.

[Orthologs]
* cytochrome P450 family 3 subfamily A4 (CYP3A4, K17689): human CYP3A4

[History]
* EC 1.14.14.55 created 2000 as EC 1.14.13.67, transferred 2017 to EC 1.14.14.55

[References]
* Relling MV et al. Human cytochrome P450 metabolism of teniposide and etoposide. J Pharmacol Exp Ther 261:491-6 (1992) PMID:1578365
* Zhang H et al. Evidence for involvement of human CYP3A in the 3-hydroxylation of quinine. Br J Clin Pharmacol 43:245-52 (1997) PMID:9088578
* Zhao XJ et al. Mutual inhibition between quinine and etoposide by human liver microsomes. Evidence for cytochrome P4503A4 involvement in their major metabolic pathways. Drug Metab Dispos 26:188-91 (1998) PMID:9456308
* Zhao XJ et al. Identification of human cytochrome P450 isoforms involved in the 3-hydroxylation of quinine by human live microsomes and nine recombinant human cytochromes P450. J Pharmacol Exp Ther 279:1327-34 (1996) PMID:8968357
